4-phenylenediamine
Homo sapiens, Comparative Toxicogenomics Database, MeSH C029728

4-phenylenediamine results in increased expression of mRNA:
- ABCC3, ANXA1, ATF3, CDKN1A, DUSP1, FTH1, GABARAPL3, GCLM, HIF1A, HMOX1, HTATIP2, ME1, MT1H, MT2A, NINJ1, NQO1, PGD, PIR, PLIN2, PMAIP1, PPARG, RIT1, S100P, SI, SPTA1 (PMID 16314067)
- CCL3L1, CCL4, CXCL1, RGS1, TNFAIP3, TNFAIP6 (PMID 20713136)
- CARD18, CCL5, CCL7, NLRP12, NLRX1 (PMID 27585668)
- HAS1, HAS2, HAS3, HYAL1, TLR4 (PMID 31226360)
- CREM, CYTIP, SLC2A3 (PMID 19371601)
- DNAJB4, HSPA6, HSPH1 (PMID 23999411)
- AKR1C2, CXCL8 (PMID 20491607)
- PTGS1, PTGS2 (PMID 18571826)
- IL1B (PMID 15140218)
- PRDM1 (PMID 31276767)

4-phenylenediamine results in increased expression of protein:
- HAS1, HAS2, HAS3, TLR4 (PMID 31226360)
- NLRP3, PYCARD (PMID 31276767)
- CD274 (PMID 20488241)
- CD86 (PMID 12423654)
- CXCL8 (PMID 24136171)
- IL18 (PMID 23063874)
- NFE2L2 (PMID 19033392)
- PRDM1 (PMID 27585668)
- VEGFA (PMID 25617811)

4-phenylenediamine results in decreased expression of protein:
- MLST8, RICTOR, RPTOR (PMID 26784575)
- CXCL14 (PMID 31734321)
- NLRP12 (PMID 27585668)

4-phenylenediamine results in increased phosphorylation of protein:
- MAPK1, MAPK3 (PMID 34826398)
- MAPK8, MAPK9 (PMID 23172806)
- RELA (PMID 31226360)

4-phenylenediamine results in decreased expression of mRNA:
- AQP3 (PMID 15140218)
- CCR2 (PMID 19371601)
- NFE2L2 (PMID 31967339)
- SLAMF1 (PMID 20713136)

4-phenylenediamine results in increased secretion of protein:
- CCL2, TNF, TPSB2 (PMID 34826398)
- CXCL8 (PMID 16099135)

4-phenylenediamine results in increased activity of protein:
- CASP1 (PMID 31276767)
- CASP3 (PMID 26784575)

4-phenylenediamine results in decreased phosphorylation of protein:
- LRP6, NFKBIA (PMID 26784575)

4-phenylenediamine results in increased activity of promoter:
- AKR1C2 (PMID 21195160)

4-phenylenediamine results in increased metabolism of protein:
- GSTP1 (PMID 19469519)

4-phenylenediamine affects the phosphorylation of protein:
- MTOR (PMID 26784575)

Interactions in context:
- BACH1 mRNA promotes the reaction [4-phenylenediamine results in increased expression of HMOX1 mRNA] (PMID 26244607)
- 4-phenylenediamine promotes the reaction [[NLRP12 protein binds to NLRP3 protein binds to CASP1 protein] which binds to PYCARD protein] (PMID 31276767)
- MRGPRX2 protein affects the reaction [4-phenylenediamine results in increased secretion of CCL2 protein] (PMID 34826398)
- bisindolylmaleimide I inhibits the reaction [4-phenylenediamine results in increased expression of CD86 protein] (PMID 24136171)
- bisindolylmaleimide I affects the reaction [4-phenylenediamine results in increased expression of CXCL8 protein] (PMID 24136171)
- MRGPRX2 protein affects the reaction [4-phenylenediamine results in increased secretion of CXCL8 protein] (PMID 34826398)
- SB 203580 affects the reaction [4-phenylenediamine results in increased secretion of CXCL8 protein] (PMID 18494145)
- NFE2L2 mRNA promotes the reaction [4-phenylenediamine results in increased expression of HMOX1 mRNA] (PMID 26244607)
- PRDM1 protein promotes the reaction [4-phenylenediamine results in increased expression of IL18 protein] (PMID 27585668)
- MRGPRX2 protein affects the reaction [4-phenylenediamine results in increased secretion of TNF protein] (PMID 34826398)
- MRGPRX2 protein affects the reaction [4-phenylenediamine results in increased secretion of TPSB2 protein] (PMID 34826398)
- MRGPRX2 protein affects the susceptibility to 4-phenylenediamine (PMID 34826398)
- 4-phenylenediamine results in decreased activity of and results in decreased expression of NAT1 protein (PMID 20406859)
- NAT1 protein results in increased acetylation of 4-phenylenediamine (PMID 15350687)
- NAT2 gene polymorphism affects the susceptibility to 4-phenylenediamine (PMID 16533241)
- BAY 11-7085 inhibits the reaction [4-phenylenediamine results in increased expression of PRDM1 mRNA] (PMID 31276767)
- BAY 11-7085 inhibits the reaction [4-phenylenediamine results in increased expression of PRDM1 protein] (PMID 31276767)
- aristolochic acid I inhibits the reaction [4-phenylenediamine results in increased phosphorylation of RELA protein] (PMID 31226360)
- TLR4 protein promotes the reaction [4-phenylenediamine results in increased phosphorylation of RELA protein] (PMID 31226360)
- TNF gene polymorphism affects the susceptibility to 4-phenylenediamine (PMID 18384449)

Effects on cell and tissue processes:
- 4-phenylenediamine results in increased apoptotic process, in Urothelium, Cell Line, Transformed (PMID 26784575)
- 4-phenylenediamine affects cell migration, in Langerhans Cells, Cell Line (PMID 22683935)
- 4-phenylenediamine results in decreased cell population proliferation, in Urothelium, Cell Line, Transformed (PMID 26784575)
- 4-phenylenediamine affects cellular calcium ion homeostasis, in Mast Cells, Cell Line, Intracellular Space (PMID 34826398)
- [4-phenylenediamine affects cellular calcium ion homeostasis] which results in increased abundance of Calcium, in Mast Cells, Cell Line, Intracellular Space (PMID 34826398)
- [MRGPRX2 protein affects the susceptibility to 4-phenylenediamine] which affects cellular calcium ion homeostasis, in HEK293 Cells, Intracellular Space (PMID 34826398)
- [[MRGPRX2 protein affects the susceptibility to 4-phenylenediamine] which affects cellular calcium ion homeostasis] which results in increased abundance of Calcium, in HEK293 Cells, Intracellular Space (PMID 34826398)
- 4-phenylenediamine results in decreased cytoplasmic sequestering of NF-kappaB, in Keratinocytes, Cells, Cultured (PMID 31226360)
- 4-phenylenediamine results in increased hyaluronan catabolic process, in Keratinocytes, Cells, Cultured (PMID 31226360)
- 4-phenylenediamine results in increased keratinocyte activation, in Keratinocytes, Cell Line (PMID 26796489)
- 4-phenylenediamine results in increased keratinocyte activation, in Keratinocytes, Cells, Cultured (PMID 31226360)
- 4-phenylenediamine results in increased negative regulation of ERK1 and ERK2 cascade, in Liver, Cell Line (PMID 23172806)
- 4-phenylenediamine results in increased negative regulation of mitotic cell cycle, in Urothelium, Cell Line, Transformed (PMID 26784575)
- 2-(2-amino-3-methoxyphenyl)-4H-1-benzopyran-4-one promotes the reaction [4-phenylenediamine results in increased positive regulation of apoptotic process], in Liver, Cell Line (PMID 23172806)
- 4-phenylenediamine results in increased positive regulation of apoptotic process, in Liver, Cell Line (PMID 23172806)
- Ascorbic Acid inhibits the reaction [4-phenylenediamine results in increased positive regulation of apoptotic process], in Liver, Cell Line (PMID 23172806)
- pyrazolanthrone inhibits the reaction [4-phenylenediamine results in increased positive regulation of apoptotic process], in Liver, Cell Line (PMID 23172806)
- SB 203580 inhibits the reaction [4-phenylenediamine results in increased positive regulation of apoptotic process], in Liver, Cell Line (PMID 23172806)
- Vitamin E inhibits the reaction [4-phenylenediamine results in increased positive regulation of apoptotic process], in Liver, Cell Line (PMID 23172806)
- 4-phenylenediamine results in increased positive regulation of hyaluronan biosynthetic process, in Keratinocytes, Cells, Cultured (PMID 31226360)
- 4-phenylenediamine results in increased positive regulation of JNK cascade, in Liver, Cell Line (PMID 23172806)
- 4-phenylenediamine results in increased positive regulation of p38MAPK cascade, in Liver, Cell Line (PMID 23172806)
- 2-(2-amino-3-methoxyphenyl)-4H-1-benzopyran-4-one promotes the reaction [4-phenylenediamine results in increased positive regulation of reactive oxygen species biosynthetic process], in Liver, Cell Line (PMID 23172806)
- 4-phenylenediamine results in increased positive regulation of reactive oxygen species biosynthetic process, in Liver, Cell Line (PMID 23172806)
- Ascorbic Acid inhibits the reaction [4-phenylenediamine results in increased positive regulation of reactive oxygen species biosynthetic process], in Liver, Cell Line (PMID 23172806)
- pyrazolanthrone inhibits the reaction [4-phenylenediamine results in increased positive regulation of reactive oxygen species biosynthetic process], in Liver, Cell Line (PMID 23172806)
- SB 203580 inhibits the reaction [4-phenylenediamine results in increased positive regulation of reactive oxygen species biosynthetic process], in Liver, Cell Line (PMID 23172806)
- Vitamin E inhibits the reaction [4-phenylenediamine results in increased positive regulation of reactive oxygen species biosynthetic process], in Liver, Cell Line (PMID 23172806)
- 4-phenylenediamine results in increased positive regulation of transcription from RNA polymerase II promoter in response to oxidative stress, in Keratinocytes, Cell Line (PMID 26796489, 32335162)
- 4-phenylenediamine results in increased reactive oxygen species biosynthetic process, in Urothelium, Cell Line, Transformed (PMID 26784575)
- 2-(2-amino-3-methoxyphenyl)-4H-1-benzopyran-4-one promotes the reaction [4-phenylenediamine results in increased regulation of cell cycle], in Liver, Cell Line (PMID 23172806)
- 4-phenylenediamine results in increased regulation of cell cycle, in Liver, Cell Line (PMID 23172806)
- Ascorbic Acid inhibits the reaction [4-phenylenediamine results in increased regulation of cell cycle], in Liver, Cell Line (PMID 23172806)
- pyrazolanthrone inhibits the reaction [4-phenylenediamine results in increased regulation of cell cycle], in Liver, Cell Line (PMID 23172806)
- SB 203580 inhibits the reaction [4-phenylenediamine results in increased regulation of cell cycle], in Liver, Cell Line (PMID 23172806)
- Vitamin E inhibits the reaction [4-phenylenediamine results in increased regulation of cell cycle], in Liver, Cell Line (PMID 23172806)
- 4-phenylenediamine affects regulation of mitochondrial membrane potential, in Urothelium, Cell Line, Transformed (PMID 26784575)
